Pathway figure: TNF-Alpha Pathway Alternation Predicts Survival of Immune Checkpoint Inhibitors in Non-Small Cell Lung Cancer
Paper: TNF-Alpha Pathway Alternation Predicts Survival of Immune Checkpoint Inhibitors in Non-Small Cell Lung Cancer. Anqi Lin, et al. Front Immunol. 2021;12:667875. PMC8481577, F6
Candidate Homo sapiens genes, from OCR of the figure and alias matching: TNF, CD4, CXCL9, CXCL10, APCS

Caption: Potential mechanism underlying the prognostic value of TNFα-MT. NAL, neoantigen loads; TMB, Tumor mutational burden; DDR, DNA damage response.
